Relations of Homo sapiens NDUFA6 in Recon X, through Pathway Commons
These relations were computed from reaction records, so a cited paper may support only one of the underlying steps.

NDUFA6 catalyses a step that follows the step catalysed by ABAT [PMID 2925663, 7721088, 8155713, 8269919, 8786138, 9417993 and 1 more]; ALDH1B1 [PMID 7180843, 10453733, 11047755, 19185523, 19185524]; ALDH2 [PMID 7180843, 10453733, 11047755, 19185523, 19185524]; ALDH3A2 [PMID 7180843, 10453733, 11047755, 19185523, 19185524]; ALDH7A1 [PMID 7180843, 10453733, 11047755, 19185523, 19185524]; ALDH9A1 [PMID 7180843, 10453733, 11047755, 19185523, 19185524]; CFAP410 [PMID 340460, 2115809, 2923620, 3338458, 7180843, 8401296 and 8 more]; COQ3 [PMID 1965190, 7180843, 7380842, 10777520, 11051212, 19185523 and 1 more]; ENTPD1 [PMID 3081514, 7180843, 19185523, 19185524]; ENTPD3 [PMID 3081514, 7180843, 19185523, 19185524]; ENTPD8 [PMID 3081514, 7180843, 19185523, 19185524]; LEFTY1 [PMID 3597357, 7180843, 9214289, 19185523, 19185524]; MARK1 [PMID 340460, 2115809, 2923620, 3338458, 7180843, 8401296 and 8 more]; PFKL [PMID 340460, 2115809, 2923620, 3338458, 7180843, 8401296 and 8 more]; PFKM [PMID 340460, 2115809, 2923620, 3338458, 7180843, 8401296 and 8 more]; PFKP [PMID 340460, 2115809, 2923620, 3338458, 7180843, 8401296 and 8 more]; PYCR1 [PMID 3597357, 7180843, 9214289, 19185523, 19185524]; PYCR2 [PMID 3597357, 7180843, 9214289, 19185523, 19185524]; PYCR3 [PMID 3597357, 7180843, 9214289, 19185523, 19185524]; VNN1 [PMID 7180843, 10453733, 11047755, 19185523, 19185524]; VNN2 [PMID 7180843, 10453733, 11047755, 19185523, 19185524]; VNN3P [PMID 7180843, 10453733, 11047755, 19185523, 19185524].
NDUFA6 catalyses a step that precedes the step catalysed by ABAT [PMID 2925663, 7721088, 8155713, 8269919, 8786138, 9417993 and 1 more]; ALDH1B1 [PMID 7180843, 10453733, 11047755, 19185523, 19185524]; ALDH2 [PMID 7180843, 10453733, 11047755, 19185523, 19185524]; ALDH3A2 [PMID 7180843, 10453733, 11047755, 19185523, 19185524]; ALDH7A1 [PMID 7180843, 10453733, 11047755, 19185523, 19185524]; ALDH9A1 [PMID 7180843, 10453733, 11047755, 19185523, 19185524]; CFAP410 [PMID 340460, 2115809, 2923620, 3338458, 7180843, 8401296 and 8 more]; ENTPD1 [PMID 3081514, 7180843, 19185523, 19185524]; ENTPD3 [PMID 3081514, 7180843, 19185523, 19185524]; ENTPD8 [PMID 3081514, 7180843, 19185523, 19185524]; LEFTY1 [PMID 3597357, 7180843, 9214289, 19185523, 19185524]; MARK1 [PMID 340460, 2115809, 2923620, 3338458, 7180843, 8401296 and 8 more]; PFKL [PMID 340460, 2115809, 2923620, 3338458, 7180843, 8401296 and 8 more]; PFKM [PMID 340460, 2115809, 2923620, 3338458, 7180843, 8401296 and 8 more]; PFKP [PMID 340460, 2115809, 2923620, 3338458, 7180843, 8401296 and 8 more]; PYCR1 [PMID 3597357, 7180843, 9214289, 19185523, 19185524]; PYCR2 [PMID 3597357, 7180843, 9214289, 19185523, 19185524]; PYCR3 [PMID 3597357, 7180843, 9214289, 19185523, 19185524]; VNN1 [PMID 7180843, 10453733, 11047755, 19185523, 19185524]; VNN2 [PMID 7180843, 10453733, 11047755, 19185523, 19185524]; VNN3P [PMID 7180843, 10453733, 11047755, 19185523, 19185524].
NDUFA6 controls consumption of 4-Aminobutanoate [PMID 2925663, 8155713, 8269919, 8786138, 9417993]; 4-ammoniobutanal [PMID 2925663, 8155713, 8269919, 8786138, 9417993]; coenzyme Q10 [PMID 7180843, 9878551, 11695836, 12231006, 12837546, 14741580 and 5 more].
NDUFA6 controls production of 4-Aminobutanoate [PMID 2925663, 8155713, 8269919, 8786138, 9417993]; 4-ammoniobutanal [PMID 2925663, 8155713, 8269919, 8786138, 9417993]; ubiquinol-10 [PMID 7180843, 19185523, 19185524].
NDUFA6 is in a complex with NDUFA1 [PMID 12611891, 14681455, 15317750, 16756485, 16828051, 24344204 and 1 more]; NDUFA10 [PMID 12611891, 14681455, 15317750, 16756485, 16828051, 24344204 and 1 more]; NDUFA11 [PMID 12611891, 14681455, 16756485, 16828051, 24344204, 30030361]; NDUFA12 [PMID 12611891, 14681455, 16756485, 16828051, 24344204, 30030361]; NDUFA13 [PMID 12611891, 14681455, 16756485, 16828051, 24344204, 30030361]; NDUFA2 [PMID 12611891, 12941961, 14681455, 16756485, 16828051, 24344204 and 1 more]; NDUFA3 [PMID 12611891, 14681455, 15317750, 16756485, 16828051, 24344204 and 1 more]; NDUFA4 [PMID 12611891]; NDUFA5 [PMID 12611891, 14681455, 16756485, 16828051, 24344204, 30030361]; NDUFA7 [PMID 12611891, 14681455, 16756485, 16828051, 24344204, 30030361]; NDUFA8 [PMID 12611891, 14681455, 15317750, 16756485, 16828051, 24344204 and 1 more]; NDUFA9 [PMID 12611891, 12941961, 14681455, 15317750, 16756485, 16828051 and 3 more]; NDUFAB1 [PMID 12611891, 14681455, 16756485, 16828051, 24344204, 30030361]; NDUFB1 [PMID 12611891, 14681455, 16756485, 16828051, 24344204, 30030361]; NDUFB10 [PMID 12611891, 14681455, 16756485, 16828051, 24344204, 30030361]; NDUFB2 [PMID 12611891, 14681455, 16756485, 16828051, 24344204, 30030361]; NDUFB3 [PMID 12611891, 14681455, 16756485, 16828051, 24344204, 30030361]; NDUFB4 [PMID 12611891, 14681455, 16756485, 16828051, 24344204, 30030361]; NDUFB5 [PMID 12611891, 14681455, 16756485, 16828051, 24344204, 30030361]; NDUFB6 [PMID 12611891, 12941961, 14681455, 16756485, 16828051, 17557076 and 2 more]; NDUFB7 [PMID 12611891, 14681455, 16756485, 16828051, 24344204, 30030361]; NDUFB8 [PMID 12611891, 14681455, 16756485, 16828051, 24344204, 30030361]; NDUFB9 [PMID 12611891, 14681455, 16756485, 16828051, 24344204, 30030361]; NDUFC1 [PMID 12611891, 14681455, 15317750, 16756485, 16828051, 24344204 and 1 more]; NDUFC2 [PMID 12611891, 14681455, 16756485, 16828051, 24344204, 30030361].
NDUFA6 is in a complex with NDUFS1 [PMID 12611891, 14681455, 16756485, 16828051, 24344204, 30030361]; NDUFS2 [PMID 12611891, 12941961, 14681455, 16756485, 16828051, 24344204 and 1 more]; NDUFS3 [PMID 12611891, 12941961, 14681455, 16756485, 16828051, 17557076 and 2 more]; NDUFS4 [PMID 12611891, 12941961, 14681455, 16756485, 16828051, 24344204 and 1 more]; NDUFS5 [PMID 12611891, 12941961, 14681455, 15317750, 16756485, 16828051 and 2 more]; NDUFS6 [PMID 12611891, 14681455, 16756485, 16828051, 24344204, 30030361]; NDUFS7 [PMID 12611891, 12941961, 14681455, 16756485, 16828051, 17557076 and 2 more]; NDUFS8 [PMID 12611891, 14681455, 16756485, 16828051, 24344204, 30030361]; NDUFV1 [PMID 12611891, 14681455, 16756485, 16828051, 24344204, 30030361]; NDUFV2 [PMID 12611891, 12941961, 14681455, 16756485, 16828051, 24344204 and 1 more]; NDUFV3 [PMID 12611891, 14681455, 16756485, 16828051, 24344204, 30030361]; TUSC3.